Schematic model showing role of AMPKA1 as an upstream kinase of TAK1 in TLR4-mediated signaling pathway
AMP-activated protein kinase-α1 as an activating kinase of TGF-β-activated kinase 1 has a key role in inflammatory signals. S Y Kim, et al. Cell Death Dis. 2012 Jul;3(7):e357. PMC3406594, F8

Schematic model showing role of AMPK-α1 as an upstream kinase of TAK1 in TLR4-mediated signaling pathway. Binding of LPS derived from bacterial components to TLR4 initiates intracellular signaling cascades, initially leading to the recruitment of adapter molecules such as MyD88, IRAKs, and Mal proteins. Two critical events for the activation of TAK1 may occur in the middle of signaling cascades. Upon TLR4 stimulation, the activation of AMPK-α1 is simultaneously induced by LKB1 and Ca2+-calmodulin-dependent protein kinase, and then activated AMPK-α1 can induce activation of JNK/p38MAPK pathway, thereby inducing activations of AP-1 components such as c-Jun and c-fos. Simultaneously, activated AMPK-α1 specifically interacts with TAK1 through the molecular interaction between N-terminus of TAK1 and autoinhibitory domain of AMPK-α1, and then AMPK-α1 and TAK1 reciprocally induces phosphorylations of TAK1 for the activation. In turn, the activated TAK1 subsequently induces the phosphorylation of IKKβ, leading to IκB degradation and activation of NF-κB. Subsequently, proinflammatory cytokine genes such as TNF-α, IL-1β, and IL-6 are expressed

Possible Homo sapiens genes, matched automatically to the figure's text: TLR4, TRAF6, TAB2, TAB3, TNF, MYD88, IRAK1, MAL
